ECD (ecdysoneless cell cycle regulator)
Homo sapiens, CollecTRI2

Regulator class: candidate transcription cofactor
Content: signed links from curated resources and from text mining of abstracts (ExTRI2); counts in brackets are statements of an increase or a decrease

Activated targets (6):
- HSPA5 (heat shock protein family A (Hsp70) member 5): ExTRI2; PMID 28652267
- BGLAP (bone gamma-carboxyglutamate protein): ExTRI2; PMID 20554186
- LGALS1 (galectin 1): ExTRI2; PMID 9928932
- ERBB2 (erb-b2 receptor tyrosine kinase 2): ExTRI2; PMID 33941617
- LGALS4 (galectin 4): ExTRI2; PMID 19919181
- MAP1LC3A (microtubule associated protein 1 light chain 3 alpha): ExTRI2; PMID 25616580

Repressed targets (5):
- EIF2A (eukaryotic translation initiation factor 2A): ExTRI2 (0 up, 2 down); PMID 28652267
- EIF2AK3 (eukaryotic translation initiation factor 2 alpha kinase 3): ExTRI2 (0 up, 3 down); PMID 28652267
- GCGR (glucagon receptor): TRRUST; PMID 22908259
- TP53 (tumor protein p53): ExTRI2 (1 up, 1 down); PMID 26498357
- TSHR (thyroid stimulating hormone receptor): ExTRI2; PMID 9075728

Targets with no sign in the literature, given a positive sign by the database's default rules (4):
- MYC (MYC proto-oncogene, bHLH transcription factor): ExTRI2; PMID 35675041
- PTH (parathyroid hormone): ExTRI2; PMID 6552142
- RHOA (ras homolog family member A): ExTRI2; PMID 37960805
- SLC2A4 (solute carrier family 2 member 4): ExTRI2; PMID 22977192
